Alpha-ribazole biosynthesis in Chloroflexus aurantiacus (strain ATCC 29364 / DSM 637 / Y-400-fl)

Class: Nucleoside biosynthesis

Sub-pathway: alpha-ribazole from 5,6-dimethylbenzimidazole
Step 1 of 2: Nicotinate-nucleotide--dimethylbenzimidazole phosphoribosyltransferase, gene cobT (Chy400_2787), UniProt B9LKQ0, EC 2.4.2.21
  5,6-dimethylbenzimidazole + nicotinate beta-D-ribonucleotide = alpha-ribazole 5'-phosphate + nicotinate + H(+) [RHEA:11196]
  Evidence for the pathway: by sequence model
